SLC26A3: innate immunity interactions
Curated in InnateDB. Organism: Homo sapiens.

SLC26A3 interacts with CFTR (physical association). coimmunoprecipitation, epithelial cell, colonic adenocarcinoma cell line, PMID 16002564